# The Drug/Metabolite Transporter (DMT) Superfamily (TC 2.A.7) (part 3 of 5)

Transporter Classification Database family. Class 2: Electrochemical Potential-driven Transporters; subclass 2.A: Porters (uniporters, symporters, antiporters). Superfamily: Drug/Metabolite Transporter (DMT) Superfamily. 394 transport systems.

2.A.7.9.17  Probable sugar phosphate/phosphate translocator At2g25520PlantsAt2g25520 of Arabidopsis thaliana
Substrates: phosphate(3-)
Protein: At2g25520 (Q9SKJ7) - Probable sugar phosphate/phosphate translocator At2g25520 - Arabidopsis thaliana (Mouse-ear cress) - 10 TMS - Membrane / Multi-pass membrane protein
PMIDs: 10617197, 14593172, 19423640, 19376835
Pfam: PF00892, PF03151

2.A.7.9.18  Putative transporter C83.11YeastSPBC83.11 of Schizosaccharomyces pombe
Protein: SPBC83.11 (O94695) - Putative transporter C83.11 - Schizosaccharomyces pombe (strain 972 / ATCC 24843) (Fission yeast) - 9 TMS - Membrane / Multi-pass membrane protein
PMIDs: 11859360, 18257517
Pfam: PF03151

2.A.7.9.19  Glucose-6-phosphate/phosphate-translocator-like protein 1PlantsAt4g03950 of Arabidopsis thaliana
Substrates: phosphate(3-), D-glucopyranose 6-phosphate
Protein: At4g03950 (O81514) - Putative glucose-6-phosphate/phosphate-translocator-like protein 1 - Arabidopsis thaliana (Mouse-ear cress) - 6 TMS - Membrane / Multi-pass membrane protein
PMIDs: 10617198
Pfam: PF03151

2.A.7.9.20  Golgi UDP-galactofuranose transporter, UgtA of 399 aas and 11 TMSs (Engel et al. 2009). This and several other species have two redundant transporters that can substitute for each other, UgtA and UgtB (Park et al. 2015). Plays a role in hyphal morphogenesis, cell wall archtecture, conidiation and drug susceptibility (Afroz et al. 2011).
Example: UgtA of Aspergillus niger
Protein: A2QDX9 - Aspergillus niger contig An02c0270, genomic contig - Aspergillus niger (strain CBS 513.88 / FGSC A1513) - 11 TMS

2.A.7.9.21  UDP-galactofuranose transporter of 400 aas and 11 TMSs, GlfB (Engel et al. 2009). Galactofuranose-containing glycolipids and glycoproteins are in the cell envelopes of several eukaryotes where they have been shown to contribute, for example, to the virulence of the parasite Leishmania major and the fungus Aspergillus fumigatus.
Example: GlfB of Neosartorya fumigata (Aspergillus fumigatus)
Protein: C5I6M0 - UDP-galf transporter - Neosartorya fumigata - 11 TMS

2.A.7.9.22  Xylulose-5-P:Pi antiporter, Xpt or Rpt of 417 aas (Knappe et al. 2003).
Example: Xpt of Arabidopsis thaliana
Substrates: phosphate(3-), D-xylulose 5-phosphate
Protein: XPT (Q9LF61) - Xylulose 5-phosphate/phosphate translocator, chloroplastic - Arabidopsis thaliana (Mouse-ear cress) - 8 TMS - Plastid / Multi-pass membrane protein

2.A.7.9.23  The triose-P:Pi antiporter, TPT or Ape2 of 410 aas and 10 TMSs. Transports inorganic phosphate, 3-phosphoglycerate (3-PGA), 2-phosphoglycerate (2PG) and phosphoenolpyruvate (PEP) as well as triose phosphates. Functions in the export of photoassimilates from chloroplasts during the day. In the light, triose phosphates are exported from the chloroplast stroma in counter exchange with inorganic phosphate (Pi), generated for sucrose biosynthesis in the cytosol. Involved in photosynthetic acclimation, a light response resulting in increased tolerance to high-intensity light (Knappe et al. 2003). The crylstal structures of TPT from Galdieria sulphuraria have been solved revealing the protein bound to two different substrates, 3-phosphoglycerate and inorganic phosphate, in occluded conformations.
Example: TPT of Arabidopsis thaliana
Substrates: phosphoenolpyruvate, phosphate(3-), polyol
Protein: TPT (Q9ZSR7) - Triose phosphate/phosphate translocator TPT, chloroplastic - Arabidopsis thaliana (Mouse-ear cress) - 8 TMS - Plastid / Multi-pass membrane protein

2.A.7.9.24  The phosphoenolpyruvate/phosphate translocator, pPT, of 524 aas in the outer membranes of apicoplasts, vestigial plastids in apicomplexan parasites such as Plasmodium. Transports glucose-6 P and triose-3 Ps via an inorganic phosphate antiport mechanism. Apicomplexan parasites are dependant on their apicoplasts for synthesis of various molecules that they are unable to scavenge in sufficient quantity from their host. They import carbon, energy and reducing power to drive anabolic synthesis in the organelle. pPT is targeted into the outer apicoplast membrane via a transmembrane domain that acts as a recessed signal anchor to direct the protein into the endomembrane system. A tyrosine in the cytosolic N-terminus of the protein is essential for targeting (Lim et al. 2016).
Example: pPT of Plasmodium falciparum
Substrates: phosphoenolpyruvate, phosphate(3-)
Protein: PPT (Q8I0U9) - Phosphoenolpyruvate/phosphate translocator - Plasmodium falciparum (isolate 3D7) - 9 TMS

2.A.7.9.25  Putative triose-P (PEP, Gly-2-P and Gly-3-P) uptake porter of 342 aas and 8 - 10 TMSs.
Example: Triose-P transporter of Plasmodiium falciparum
Substrates: phosphoenolpyruvate
Protein: Q8I420 - Triose phosphate transporter - Plasmodium falciparum (isolate 3D7) - 8 TMS - Membrane / Multi-pass membrane protein

2.A.7.9.26  Triose-P:P antiporter of 478 aas and 10 TMSs (residues 180 - 478). The first 180 aas are strongly hydrophilic.
Example: Triose-P of Plasmodium falciparum
Substrates: phosphoenolpyruvate, 3-phosphoglyceric acid
Protein: PF3D7_1218400 (Q8I5M4) - Triose or hexose phosphate/phosphate translocator, putative - Plasmodium falciparum (isolate 3D7) - 10 TMS - Membrane / Multi-pass membrane protein

2.A.7.9.27  Triose-phosphate transporter-like protein (BmTPT) of 311 aas and 10 TMSs. It inhibits Bombyx mori nucleopolyhedrovirus infection by reducing the cell glycolysis pathway (Jia et al. 2024).
Example: BmTPT of Bombyx mori
Substrates: aldotriose phosphate
Protein: ADG85767.1 - triose-phosphate transporter-like protein - Bombyx mori - 10 TMS

Subfamily 2.A.7.10: The UDP-N-Acetylglucosamine:UMP Antiporter (UAA) Family

2.A.7.10.1  UDP-N-acetylglucosamine:UMP antiporterYeast, animalsMnn2-2 of Kluyveromyces lactis
Substrates: uridine 5'-monophosphate, UDP-N-acetyl-alpha-D-glucosamine
Protein: YEA4 (Q00974) - UDP-N-acetylglucosamine transporter YEA4 - Kluyveromyces lactis (strain ATCC 8585 / CBS 2359 / DSM 70799 / NBRC 1267 / NRRL Y-1140 / WM37) (Yeast) (Candida sphaerica) - 9 TMS - Golgi apparatus membrane / Multi-pass membrane protein
PMIDs: 8650202, 15229592
Pfam: PF08449

2.A.7.10.2  The bifunctional ER-Golgi nucleotide sugar transporter with specificity for UDP-xylose and UDP-N-acetylglucosamine, SLC35B4 (Ashikov et al., 2005) for glycosylation. SLC35B4 plays a role in hepatocellular carcinoma (HCC) tumorigenesis (Jiang et al. 2022). The expression levels of SLC35B4 are higher in HCC tissues than adjacent non-tumor tissues, and SLC35B4 is important for the proliferation and tumorigenesis of HCC cells. Mechanistically, SLC35B4 is important for the O-GlcNAc modification of c-Myc and thus the stabilization of c-Myc, which is required for HCC tumorigenesis (Jiang et al. 2022).
Example: SLC35B4 of Homo sapiens [Animals]
Substrates: UDP-alpha-D-xylose, UDP-N-acetyl-alpha-D-glucosamine
Protein: SLC35B4 (Q969S0) - Nucleotide sugar transporter SLC35B4 - Homo sapiens (Human) - 10 TMS - Golgi apparatus membrane / Multi-pass membrane protein
OMIM: 610923
PMIDs: 15911612, 14702039, 16303743, 12853948, 12690205, 15489334
Pfam: PF08449

2.A.7.10.3  Golgi UDP-N-acetylglucosamine (UDP-GlcNAc) transporter.
Example: SLC35B4 (610923) of Homo sapiens (Q869W7) [Animals]
Substrates: UDP-N-acetyl-alpha-D-glucosamine
Protein: slc35b4 (Q869W7) - UDP-N-acetylglucosamine transporter slc35b4 - Dictyostelium discoideum (Social amoeba) - 10 TMS - Golgi apparatus membrane / Multi-pass membrane protein
PMIDs: 12097910, 15875012
Pfam: PF08449

2.A.7.10.4  Endoplasmic reticular multifunctional nucleotide sugar transporter, Efr. Substrates include GDP-fucose which can be used to fucosylate the luminar domain of the transmembrane NOTCH receptor (Ishikawa et al. 2010).
Example: Efr of Drosophila melanogaster [Animals]
Substrates: GDP-fucose, nucleotide-sugar
Protein: Efr (A4V408) - ER GDP-fucose transporter, isoform B - Drosophila melanogaster (Fruit fly) - 10 TMS

2.A.7.10.5  ER/Golgi UDP-N-acetylglucosamine transporter, Yea4 of 342 aas. Required for chitin biosynthesis (Roy et al. 2000). Extracellular UDP-sugars promote cellular responses by interacting with widely distributed P2Y(14) receptors, and the ER/Golgi lumen constitutes a source of extracellular UDP-sugars (Sesma et al. 2009). Yea4 therefore plays a critical role in nucleotide sugar-promoted cell signaling.
Example: Yea4 of Saccharomyces cerevisiae [Fungi]
Substrates: UDP-N-acetyl-alpha-D-glucosamine
Protein: YEA4 (P40004) - UDP-N-acetylglucosamine transporter YEA4 - Saccharomyces cerevisiae (strain ATCC 204508 / S288c) (Baker's yeast) - 7 TMS - Endoplasmic reticulum

Subfamily 2.A.7.11: The UDP-Galactose:UMP Antiporter (UGA) Family

2.A.7.11.1  Possible UDP-galactose:UMP and documented ATP/ADP exchanger (antiporter). Residues essential or important for activity have been identified (Chan et al. 2010). The apparent affinities of SLC35B1 for ATP/ADP on the internal face were approximately 13 times higher than those on the external side (Schwarzbaum et al. 2022). ATP/ADP exchange by SLC35B1 is not strict; other di- and trinucleotides can act as counter-substrates for ATP, although mononucleotides and nucleotide sugars were not transported. Conserved residues K117 and K120 in TMS 4 and K277 in TMS 9 play critical roles in transport. The fact that SLC35B1 can promote ATP transport in exchange for ADP or UDP suggests a more direct coupling between ATP import requirements and the need for eliminating ADP and UDP, which are generated as side products of reactions taking place in the ER-lumen (Schwarzbaum et al. 2022). SLC35B1 contributes to the uptake of UDPGA into the endoplasmic reticulum for glucuronidation catalyzed by UDP-glucuronosyltransferases (Ondo et al. 2020).
Example: SLC35B1 of Homo sapiens [Animals]
Substrates: ADP, ATP, GDP, GTP, UDP, UDP-alpha-D-galactose, UTP
Protein: SLC35B1 (P78383) - Solute carrier family 35 member B1 - Homo sapiens (Human) - 8 TMS - Endoplasmic reticulum membrane / Multi-pass membrane protein
OMIM: 610790
PMIDs: 9010752, 15489334
Pfam: PF08449

2.A.7.11.2  Golgi adenosine 3'-phosphate 5'-phosphosulfate transporter, slalom (functions by an exchange mechanism, essential for viability (Kamiyama et al., 2003)). Animalsslalom of Drosophila melanogaster (Q9VEI3)
Protein: sll (Q9VEI3) - Adenosine 3'-phospho 5'-phosphosulfate transporter 1 - Drosophila melanogaster (Fruit fly) - 12 TMS - Golgi apparatus membrane / Multi-pass membrane protein
PMIDs: 12716889, 10731132, 12537572, 12537569, 12853478
Pfam: PF08449

2.A.7.11.3  Golgi adenosine 3'-phosphate 5'-phosphosulfate (PAPS):adenosine 3'-phosphate 5'-phosphate (PAP) antiporter, PAPST1 (Maszczak-Seneczko et al. 2022). (Mutations cause human inherited disorders (orthologue of 2.A.7.11.2) (Kamiyama et al., 2003). SLC35B2 is encoded by a gene that is a susceptibility gene for rheumatoid arthritis (Mo et al. 2020).
Example: SLC35B2 of Homo sapiens [Animals]
Protein: SLC35B2 (Q8TB61) - Adenosine 3'-phospho 5'-phosphosulfate transporter 1 - Homo sapiens (Human) - 9 TMS - Golgi apparatus membrane / Multi-pass membrane protein
OMIM: 610788
PMIDs: 12716889, 12761501, 16303743, 14574404, 15489334, 17081983, 19007248, 18691976, 18669648, 19413330, 19369195
Pfam: PF08449

2.A.7.11.4  Golgi UDP-galactose/UDP-glucose:UDP antiporter, UTr1 (Norambuena et al., 2002)AnimalsUTr1 of Arabidopsis thaliana (O64503)
Substrates: UDP-alpha-D-galactose, UDP-D-glucose
Protein: UTR1 (O64503) - UDP-galactose/UDP-glucose transporter 1 - Arabidopsis thaliana (Mouse-ear cress) - 9 TMS - Golgi apparatus membrane / Multi-pass membrane protein
PMIDs: 10617197
Pfam: PF08449

2.A.7.11.5  SLC35B3 translocates adenosine 3'-phosphate 5'-phosphosulfate, PAPS, the high-energy sulfate donor from the cytosol to the Golgi lumen for sulfation of glycoproteins, proteoglycans and glycolipids (Kamiyama et al. 2006). It is encoded by a gene in a signature gene set that serves as a simple proxy as a promising biomarker to predict chemoresponsiveness of muscle-invasive bladder cancer (MIBC) patients (Hepburn et al. 2021).
Example: SLC35B3 of Homo sapiens [Animals]
Protein: SLC35B3 (Q9H1N7) - Adenosine 3'-phospho 5'-phosphosulfate transporter 2 - Homo sapiens (Human) - 10 TMS - Golgi apparatus membrane / Multi-pass membrane protein
OMIM: 610845
PMIDs: 16492677, 10810093, 17974005, 14574404, 15489334
Pfam: PF08449

2.A.7.11.6  UDP-galactose transporter homologue 1 (Multicopy suppressor of leflunomide-sensitivity protein 6)
Example: HUT1 of Saccharomyces cerevisiae [Fungi]
Substrates: UDP-alpha-D-galactose
Protein: HUT1 (Q12520) - UDP-galactose transporter homolog 1 - Saccharomyces cerevisiae (strain ATCC 204508 / S288c) (Baker's yeast) - 10 TMS - Endoplasmic reticulum membrane / Multi-pass membrane protein
PMIDs: 9169875, 17322287, 11391470, 11284009, 11284010, 16847258
Pfam: PF08449

2.A.7.11.7  UDP-galactose/UDP-glucose transporter 5 (AtUTr5)PlantsUTR5 of Arabidopsis thaliana
Substrates: UDP-alpha-D-galactose, UDP-D-glucose
Protein: UTR5 (Q6NM25) - UDP-galactose/UDP-glucose transporter 5 - Arabidopsis thaliana (Mouse-ear cress) - 10 TMS - Membrane / Multi-pass membrane protein
PMIDs: 11130713, 19423640, 12042319, 15456736
Pfam: PF08449

2.A.7.11.8  UDP-glucose transporter, UGT4. Does not transport UDP-galactose (Seino et al. 2010).
Example: UGT4 of Oryza sativa [Plants]
Substrates: UDP-D-glucose
Protein: B8B472 - Putative uncharacterized protein - Oryza sativa subsp. indica (Rice) - 8 TMS

2.A.7.11.9  DMT2 of 322 aas and 10 TMSs. Propsed to transport divalent metal ions or IPP (Wunderlich 2022).
Example: DMT2 of Plasmodium falciparum
Substrates: monoatomic dication
Protein: XP_001349072.1 - drug/metabolite transporter DMT2 - Plasmodium falciparum 3D7 - 9 TMS

2.A.7.11.10  UDP-galactose transporter, putative, UGT, of 343 aas and probably 10 TMSs.
Example: UGT of Plasmodium falciparum
Substrates: UDP-alpha-D-galactose
Protein: UGT (Q8IIM9) - UDP-galactose transporter, putative - Plasmodium falciparum (isolate 3D7) - 8 TMS - Membrane / Multi-pass membrane protein

Subfamily 2.A.7.12: The CMP-Sialate:CMP Antiporter (CSA) Family

2.A.7.12.1  CMP-sialic acid:CMP antiporter. Amino acid residues important for CMP-sialic acid recognition have been identified (Takeshima-Futagami et al., 2012). Residues essential for activity have been identified (Chan et al. 2010).
Example: CMP-sialic acid transporter of Mus musculus (Q61420) [Animals]
Substrates: cytidine 5'-monophosphate, CMP-N-acetyl-beta-neuraminic acid
Protein: Slc35a1 (Q61420) - CMP-sialic acid transporter - Mus musculus (Mouse) - 10 TMS - Golgi apparatus membrane / Multi-pass membrane protein
Structures: 6OH2, 6OH3, 6OH4
PMIDs: 8755516, 15489334
Pfam: PF04142

2.A.7.12.2  CMP-sialic acid transporter (CMP-SAT) of 376 aas and 10 TMSs in a 5 + 5 TMS arrangement.
Example: CMP-SAT of Aedes aegypti (Q175F9) [Insect]
Substrates: CMP-N-acetyl-beta-neuraminic acid
Protein: Q175F9 - CMP-SAT - Aedes aegypti (Yellowfever mosquito) - 8 TMS - Cell inner membrane / Peripheral membrane protein
PMIDs: 17510324
Pfam: PF04142

2.A.7.12.3  UDP-Galactose Transporter, UTR6PlantsUTR6 of Arabidopsis thaliana (Q9C5H6)
Substrates: UDP-alpha-D-galactose
Protein: UTR6 (Q9C5H6) - CMP-sialic acid transporter 3 - Arabidopsis thaliana (Mouse-ear cress) - 9 TMS - Golgi apparatus membrane / Multi-pass membrane protein
PMIDs: 11130713
Pfam: PF04142

2.A.7.12.4  Golgi UDP-galactose and UDP-N-acetylglucosamine:UDP antiporter, SRF-3 (Hoflich et al., 2004).AnimalsSRF-3 of Caenorhabditis elegans (Q93890)
Substrates: UDP, UDP-alpha-D-galactose, UDP-N-acetyl-alpha-D-glucosamine
Protein: srf-3 (Q93890) - UDP-galactose/UDP-N-acetylglucosamine transporter srf-3 - Caenorhabditis elegans - 9 TMS - Golgi apparatus membrane / Multi-pass membrane protein
PMIDs: 15123614, 9851916, 15452127
Pfam: PF04142

2.A.7.12.5  Golgi UDP-galactose and UDP-N-acetylgalactosamine:UDP antiporter, UGT (Segawa et al., 2002)
Example: UGT of Drosophila melanogaster (Q9W4W6) [Animals]
Substrates: UDP-N-acetyl-alpha-D-galactosamine 4-sulfate, UDP, UDP-alpha-D-galactose
Protein: Ugalt (Q9W4W6) - UDP-galactose transporter aka Csat aka UGT - Drosophila melanogaster (Fruit fly) - 9 TMS - Golgi apparatus membrane / Multi-pass membrane protein
PMIDs: 10731132, 12537572, 11886840, 11784306
Pfam: PF04142

2.A.7.12.6  Golgi UDP-galactose and UDP-N-acetylgalactosamine:UDP antiporter UGT or SLC35A2 (orthologue of 2.A.7.12.5) (Segawa et al., 2002). Transports nucleotide sugars from the cytosol into Golgi vesicles where glycosyltransferases function. Residues essential for activity, and mechanisms of transport by UGT allow greater understanding of the relationship between mutations in this protein and disease (Li and Mukhopadhyay 2019). May also take up cisplatin (Girardi et al. 2020). Potential interaction partners have been identified (Wiktor et al. 2021).
Example: SLC35A2 of Homo sapiens [Animals]
Substrates: UDP-D-galactose
Protein: SLC35A2 (P78381) - UDP-galactose translocator - Homo sapiens (Human) - 10 TMS - Golgi apparatus membrane / Multi-pass membrane protein
OMIM: 314375
PMIDs: 8889805, 9010752, 8128316, 14702039, 18187866, 16959974, 15772651, 15489334
Pfam: PF04142

2.A.7.12.7  Golgi UDP-N-acetylglucosamine transporter (Ishida et al., 1999a). Conserved Glu-47 and Lys-50 residues are critical for UDP-N-acetylglucosamine/UMP antiport activity of the mouse Golgi-associated transporter (Toscanini et al. 2019). Colorectal cancer with low SLC35A3 is associated with immune infiltrates and poor prognosis (Lu et al. 2024). Potential interaction partners have been identified (Wiktor et al. 2021).
Example: SLC35A3 of Homo sapiens [Animals]
Substrates: UDP-N-acetyl-alpha-D-glucosamine
Protein: SLC35A3 (Q9Y2D2) - UDP-N-acetylglucosamine transporter - Homo sapiens (Human) - 10 TMS - Golgi apparatus membrane / Multi-pass membrane protein
OMIM: 605632
PMIDs: 10393322, 14702039, 17974005
Pfam: PF04142

2.A.7.12.8  UDP-galactose transporter, UGT (Had-1) (Ishida et al., 1999b)AnimalsUGT of Mus musculus (Q9R0M8)
Substrates: UDP-alpha-D-galactose
Protein: Slc35a2 (Q9R0M8) - UDP-galactose translocator - Mus musculus (Mouse) - 10 TMS - Golgi apparatus membrane / Multi-pass membrane protein
PMIDs: 10578063, 15489334
Pfam: PF04142

2.A.7.12.9  The ER/Golgi UDP-N-acetylgalactosamine (and possibly UDP-N-acetylglucosamine) transporter C03H5.2 gene product (Caffaro et al., 2006)Round wormC03H52 of Caenorhabditis elegans (O16658)
Substrates: UDP-N-acetyl-alpha-D-galactosamine 4-sulfate, UDP-N-acetyl-alpha-D-glucosamine
Protein: nstp-4 (O16658) - UDP-N-acetylglucosamine/UDP-N-acetylgalactosamine transporter nstp-4 - Caenorhabditis elegans - 10 TMS - Cell junction / Multi-pass membrane protein
PMIDs: 9851916
Pfam: PF04142

2.A.7.12.10  The ZK896.9 Golgi apparatus nucleotide-sugar transporter (transports UDP-glucose, UDP-galactose, UDP-N-acetylglucosamine, and UDP-N-acetylgalactosamine) (Caffaro et al., 2008)
Example: ZK896.9 of Caenorhabditis elegans (O02345) [Metazoa]
Substrates: UDP-N-acetyl-alpha-D-galactosamine 4-sulfate, UDP-alpha-D-galactose, UDP-D-glucose, UDP-N-acetyl-alpha-D-glucosamine
Protein: nstp-5 (O02345) - ZK896.9 - Caenorhabditis elegans GN=ZK896.9 PE=2 SV=1 - 11 TMS - Cell membrane / Multi-pass membrane protein
PMIDs: 9851916
Pfam: PF04142

2.A.7.12.11  Golgi CMP-sialic acid:CMP exchange transporter. Used for glycosylation within the Golgi lumen. Amino acid residues important for CMP-sialic acid recognition have been identified (Takeshima-Futagami et al., 2012). Loss of function results in ataxia, intellectual disability, and seizures, in combination with bleeding diathesis and proteinuria (Mohamed et al. 2013). SLC35A1 and SLC35C1, have been related to congenital disorder of glycosylation II (CDG II) (Song 2013). The loss of the sialic acid transporter SLC35A1/CST and the zinc transporter SLC30A1/ZnT1 (TC# 2.A.4.2.6) affected cell survival upon infection with cytolytic vesicular stomatitis virus (VSV). Both of these transporters seem to play a role in the apoptotic response induced by VSV (Moskovskich et al. 2019). Inherited thrombocytopenia can be caused by variants in crucial genes for glycosylation including that for SLC35A1 (Marín-Quílez et al. 2023).
Example: SLC35A1 of Homo sapiens [Animals]
Substrates: cytidine 5'-monophosphate, CMP-N-acetyl-beta-neuraminic acid
Protein: SLC35A1 (P78382) - CMP-sialic acid transporter - Homo sapiens (Human) - 10 TMS - Golgi apparatus membrane / Multi-pass membrane protein
OMIM: 603585, 605634
PMIDs: 9010752, 14574404, 15489334, 15576474
Pfam: PF04142

2.A.7.12.12  Putative Golgi UDP-sugar transporter, SLC35A4. A modulatory role for SLC35A4 in intracellular trafficking of SLC35A2/SLC35A3 complexes has been proposed (Sosicka et al. 2017). Potential interaction partners have been identified (Wiktor et al. 2021).
Example: SLC35A4 of Homo sapiens [Animals]
Substrates: UDP-sugar
Protein: SLC35A4 (Q96G79) - Probable UDP-sugar transporter protein SLC35A4 - Homo sapiens (Human) - 10 TMS - Membrane / Multi-pass membrane protein
PMIDs: 14702039, 17974005, 15489334, 12770764
Pfam: PF04142

2.A.7.12.13  Putative nucleotide-sugar transporter, C2orf18 or SLC35F6 (371aas; 9 TMSs). It may play a role in cisplatin resistance in lung adenocarcinoma (Zhou et al. 2020).
Example: C2orf18 of Homo sapiens (Q8N357) [Animals]
Substrates: nucleotide-sugar
Protein: SLC35F6 (Q8N357) - Solute carrier family 35 member F6 - Homo sapiens (Human) - 10 TMS - Membrane / Multi-pass membrane protein
PMIDs: 12975309, 14702039, 16303743, 15815621, 15489334, 18691976, 18669648, 19413330, 19690332

2.A.7.12.14  Probable UDP-sugar transporter protein SLC35A5 (Solute carrier family 35 member A5)AnimalsSLC35A5 of Homo sapiens
Substrates: UDP-sugar
Protein: SLC35A5 (Q9BS91) - UDP-sugar transporter protein SLC35A5 - Homo sapiens (Human) - 10 TMS - Membrane / Multi-pass membrane protein
PMIDs: 12975309, 14702039, 15489334, 17974005, 18669648
Pfam: PF04142

2.A.7.12.15  CMP-sialic acid transporter 5 (CMP-SA-Tr 5) (CMP-Sia-Tr 5)PlantsAt5g65000 of Arabidopsis thaliana
Substrates: CMP-N-acetyl-beta-neuraminic acid
Protein: ROCK1 (Q8LES0) - UDP-N-acetylglucosamine transporter ROCK1 - Arabidopsis thaliana (Mouse-ear cress) - 10 TMS - Golgi apparatus membrane / Multi-pass membrane protein
PMIDs: 10718197, 14593172, 15456736
Pfam: PF04142

2.A.7.12.16  Pig Golgi-resident UDP-N-acetylglucosamine transporter of 325 aas and 10 TMSs with the N- and C-termini in the cytoplasm, SLC35A3. Essential TMSs and residues have been identified (Andersen et al. 2007).
Example: SLC35A3 of Sus scrofa (Pig)
Substrates: UDP-N-acetyl-alpha-D-glucosamine
Protein: Q0GA84 - Solute carrier family 35 member A3 - Sus scrofa (Pig) - 10 TMS

2.A.7.12.17  Nucleoside diphosphate-sugar transporter, NGT, of 611 aas with 1- TMSs in a 5 + 2 + 3 TMS arrangement.
Example: NGT of Plasmodium falciparum
Substrates: UDP-sugar
Protein: PF3D7_0505300 (Q8I449) - UDP-N-acetylglucosamine transporter, putative - Plasmodium falciparum (isolate 3D7) - 9 TMS - Membrane / Multi-pass membrane protein

Subfamily 2.A.7.13: The GDP-Mannose:GMP Antiporter (GMA) Family

2.A.7.13.1  Golgi GDP-mannose:GMP antiporter, (vanadate resistance protein), VRG4 or VIG4 (Abe et al. 1999). It is the target of a natural cyclic peptide of unknown function (SDZ 90-215) (Snyder et al. 2019).
Example: VRG4 of Saccharomyces cerevisiae (P40107) [Animals, plants, yeast]
Substrates: GDP-D-mannose
Protein: VRG4 (P40107) - GDP-mannose transporter 1 - Saccharomyces cerevisiae (strain ATCC 204508 / S288c) (Baker's yeast) - 11 TMS - Golgi apparatus membrane / Multi-pass membrane protein
Structures: 5OGE, 5OGK, 6QSK
PMIDs: 8632002, 7672592, 9290212, 9169869, 2137555, 2014241, 7877969, 9335583, 9184829, 9395539, 10570930, 11067855, 12478588, 14562095, 14562106, 15494368, 16699524, 16847258
Pfam: PF08449

2.A.7.13.2  Golgi GDP-mannose transporter, VRG4YeastVRG4 of Candida albicans (Q96WN8)
Substrates: GDP-D-mannose
Protein: VRG4 (Q5A477) - GDP-mannose transporter - Candida albicans (strain SC5314 / ATCC MYA-2876) (Yeast) - 9 TMS - Golgi apparatus membrane / Multi-pass membrane protein
PMIDs: 11741841, 15123810
Pfam: PF08449

2.A.7.13.3  Golgi GDP-mannose:GDP antiporter, GONST1 (Baldwin et al., 2001).
Example: GONST1 of Arabidopsis thaliana (Q941R4) [Plants]
Substrates: GDP-D-mannose
Protein: GONST1 (Q941R4) - GDP-mannose transporter GONST1 - Arabidopsis thaliana (Mouse-ear cress) - 10 TMS - Golgi apparatus membrane / Multi-pass membrane protein
PMIDs: 11595802, 10617197

2.A.7.13.4  Golgi GDP-mannose transporter, GONST2 of 375 aas (Handford et al. 2004).
Example: GONST2 of Arabidopsis thaliana [Plants]
Substrates: GDP-D-mannose
Protein: GONST2 (Q84L09) - GDP-mannose transporter GONST2 - Arabidopsis thaliana (Mouse-ear cress) - 10 TMS - Golgi apparatus membrane / Multi-pass membrane protein

2.A.7.13.5  Putative nucleotide sugar transporter GONST3 (Protein GOLGI NUCLEOTIDE SUGAR TRANSPORTER 3) (Handford et al. 2004).
Example: GONST3 of Arabidopsis thaliana [Plants]
Substrates: nucleotide-sugar
Protein: GONST3 (Q9S845) - GDP-mannose transporter GONST3 - Arabidopsis thaliana (Mouse-ear cress) - 9 TMS - Golgi apparatus membrane / Multi-pass membrane protein
PMIDs: 15480787, 11130712
Pfam: PF03151

2.A.7.13.6  Golgi GDP-mannose transporter of 397 aas and 10 TMSs, Gmt1. Necessary for capsular biosynthesis, protein gycosylation and virulence (Wang et al. 2014).
Example: Gmt1 of Cryptococcus neoformans [Fungi]
Substrates: GDP-D-mannose
Protein: GMT1 (P0CS02) - GDP-mannose transporter 1 - Cryptococcus deneoformans (strain JEC21 / ATCC MYA-565) (Cryptococcus neoformans var. neoformans serotype D) - 10 TMS - Golgi apparatus membrane / Multi-pass membrane protein

2.A.7.13.7  Golgi GDP-mannose transporter, Gmt2. Functions in capsular polysaccharide biosynthesis, protein glycosylation and virulence (Wang et al. 2014).
Example: Gmt2 of Cryptococcus neoformans (Filobasidiella neoformans) [Fungi]
Substrates: GDP-D-mannose
Protein: GMT2 (P0CS04) - GDP-mannose transporter 2 - Cryptococcus deneoformans (strain JEC21 / ATCC MYA-565) (Cryptococcus neoformans var. neoformans serotype D) - 10 TMS - Golgi apparatus membrane / Multi-pass membrane protein

2.A.7.13.8  TMEM241 or SLC35D4 of the SLC35 family and of 296 aas with 10 TMSs (Luck et al. 2020). The TMEM241 gene is associated with vegetarianism (Yaseen et al. 2023).
Example: TMEM241 of Homo sapiens
Protein: SLC35D4 (Q24JQ0) - UDP-N-acetylglucosamine transporter SLC35D4 - Homo sapiens (Human) - 10 TMS - Membrane / Multi-pass membrane protein

Subfamily 2.A.7.14: The Plant Organocation Permease (POP) Family

2.A.7.14.1  Purine/pyrimidine organocation uptake permease, AtPUP1. A thaliana has 15 paralogues, AtPUP1 to AtPUP15 (Gillissen et al. 2000). PUP1 transports adenine and cytosine with high affinity by a pmf-dependent mechanism. Purine derivatives (e.g., hypoxanthine), phytohormones (e.g., zeatin and kinetin), and alkaloids (e.g., caffeine) are potent competitive inhibitors of adenine and cytosine uptake and are probably substrates (Gillissen et al. 2000).
Example: AtPUP1 of Arabidopsis thaliana [Plants]
Substrates: cytosine, pyrimidine, 7H-purine, adenine, trans-zeatin, kinetin, hypoxanthine, caffeine, alkaloid, plant hormone
Protein: PUP1 (Q9FZ96) - Purine permease 1 - Arabidopsis thaliana (Mouse-ear cress) - 10 TMS - Membrane / Multi-pass membrane protein
PMIDs: 10662864, 11130712, 14593172, 11910074, 12662305
Pfam: PF00892, PF03151

2.A.7.14.2  Probable purine permease 18 (AtPUP18)
Example: Pup18 of Arabidopsis thaliana [Plants]
Substrates: 7H-purine
Protein: PUP18 (Q9C508) - Probable purine permease 18 - Arabidopsis thaliana (Mouse-ear cress) - 10 TMS - Membrane / Multi-pass membrane protein
PMIDs: 11130712, 14593172, 10662864, 15308754, 17869214, 17586839, 19245862, 19376835
Pfam: PF03151

2.A.7.14.3  Probable purine permease 11 (AtPUP11) of 379 aas and 10 TMSs. PUP11 positively regulates the rice seed setting rate by influencing seed development (Rong et al. 2024).
Example: PUP11 of Arabidopsis thaliana [Plants]
Substrates: 7H-purine
Protein: PUP11 (Q9LPF6) - Probable purine permease 11 - Arabidopsis thaliana (Mouse-ear cress) - 10 TMS - Membrane / Multi-pass membrane protein
PMIDs: 11130712, 14593172, 15299147, 10662864
Pfam: PF03151

2.A.7.14.4  Purine permease 2 (AtPUP2). PUP2 transports cytokinins (trans- and cis-zeatin, kinetin, benzyladenine, isopentenyladenine, and to a lesser extent trans-zeatin riboside)
Example: PUP2 of Arabidopsis thaliana [Plants]
Substrates: 7H-purine, adenine, 9-ribosyl-trans-zeatin, N(6)-dimethylallyladenine, trans-zeatin, N-benzyladenine, guanine, single-stranded DNA, kinetin
Protein: PUP2 (Q94GB1) - Purine permease 2 - Arabidopsis thaliana (Mouse-ear cress) - 8 TMS - Membrane / Multi-pass membrane protein
PMIDs: 10662864, 10617197, 12662305
Pfam: PF00892, PF03151

2.A.7.14.5  Putative purine permease 15 (AtPUP15)PlantsPUP15 of Arabidopsis thaliana
Substrates: 7H-purine
Protein: PUP15 (Q9LQZ0) - Putative purine permease 15 - Arabidopsis thaliana (Mouse-ear cress) - 10 TMS - Membrane / Multi-pass membrane protein
PMIDs: 11130712, 10662864
Pfam: PF03151

2.A.7.14.6  Tobacco nicotine uptake permease 1, NUP1, of 353 aas and 10 TMSs. NUP1 transports tobacco alkaloids such as nicotine, but also efficiently takes up pyridoxamine, pyridoxine and anatabine. The naturally occurring (S)-isomer of nicotine was preferentially transported over the (R)-isomer. NUP1, similar to PUP1 of A. thaiana, transported various compounds containing a pyridine ring, but the two transporters had distinct substrate preferences (Kato et al. 2015).
Example: Nup1 of Nicotiana tabacum
Substrates: (S)-nicotine, pyridoxine, pyridoxamine, 7H-purine, Anatabine
Protein: LOC107829142 (G8A929) - Nicotine uptake permease 1 - Nicotiana tabacum (Common tobacco) - 10 TMS

Subfamily 2.A.7.15: The UDP-glucuronate/UDP-N-acetylgalactosamine Transporter (UGnT) Family

2.A.7.15.1  The Golgi UDP-N-acetylglucosamine/UDP-glucose/GDP-mannose transporter, SQV-7-like protein SQV7L or SLC35D2, homologue of Fringe connection protein 1 (involved in Notch signalling by transporting UDP-N-acetylglucosamine) HFRC1, Slc35D1. Transports UDP-N-acetylglucosamine (UDP-GlcNAc), UDP-glucose (UDP-Glc), and GDP-mannose (GDP-Man), with apparent Km values of 8, 2, and 0.14 μM, respectively (Suda et al. 2004). The crystal structure of an nucleotide-sugar transporter, the SLC35D2 homolog, Vrg-4 from yeast has been described, and using this crystal structure, a new model of SLC35A1, (CMP-sialic acid transporter, CST) has been derived (Hadley et al. 2019).
Example: SLC35D2 of Homo sapiens [Animals]
Substrates: GDP-D-mannose, UDP-D-glucose, UDP-N-acetyl-alpha-D-glucosamine
Protein: SLC35D2 (Q76EJ3) - Nucleotide sugar transporter SLC35D2 - Homo sapiens (Human) - 10 TMS - Golgi apparatus membrane / Multi-pass membrane protein
OMIM: 609182
PMIDs: 15082721, 15607426, 15164053, 15489334, 9927678
Pfam: PF03151

2.A.7.15.2  The Golgi transporter, SQV-7. Transports UDP-glucuronic acid, UDP-N-acetylgalactosamine, and UDP-galactose (Gal). These nucleotide sugars are competitive, alternate, noncooperative substrates. Mutant sqv-7 missense alleles result in severe reductions of these three transport activities. SQV-7 did not transport CMP-sialic acid, GDP-fucose, UDP-N-acetylglucosamine, UDP-glucose, or GDP-mannose (Berninsone et al. 2001).
Example: SQV-7 (yk46f1.5) of Caenorhabditis elegans (Q18779) [Animals]
Substrates: UDP-N-acetyl-alpha-D-galactosamine 4-sulfate, UDP-alpha-D-galactose
Protein: sqv-7 (Q18779) - UDP-sugar transporter sqv-7 - Caenorhabditis elegans - 10 TMS - Golgi apparatus membrane / Multi-pass membrane protein
PMIDs: 9851916, 11259660
Pfam: PF03151